MNXR180155: TR_met391_c_m

Reaction: 2-Polyprenyl-6-methoxyphenol (MNXM736938) [side 1] = 2-Polyprenyl-6-methoxyphenol (MNXM736938) [side 2]
Mass and charge balanced. Transport between compartments.

The same reaction in each source database:
- ModelSEED rxn32392 (TR_met391_c_m): 2-Polyprenyl-6-methoxyphenol [inside] = 2-Polyprenyl-6-methoxyphenol [outside]
